AMP biosynthesis via salvage pathway in Paracoccus denitrificans

Class: Purine metabolism

Sub-pathway: AMP from ADP
Step 1 of 1: Adenylate kinase, gene adk, UniProt P10772, EC 2.7.4.3
  AMP + ATP = 2 ADP [RHEA:12973]
  Location: Cytoplasm
  Evidence for the pathway: by sequence model
